Epithelial–mesenchymal transition (EMT) occurs late in tumour progression, but also in normal embryonic development (for example, during gastrulation)
Cell adhesion and signal transduction in cancer. Walter Birchmeier. EMBO Rep. 2005 May;6(5):413-417. PMC1299314, F1

Epithelial–mesenchymal transition (EMT) occurs late in tumour progression, but also in normal embryonic development (for example, during gastrulation). Epithelial cells lose the expression of epithelial-specific genes, such as E-cadherin (E-cad), that encode cell–cell-adhesion molecules, and acquire the expression of mesenchymal genes (see text for examples). Carcinomas represent ∼85% of human tumours—particularly the 'big killers' such as colon, breast and lung cancers—and all originate from epithelial cells. EMT causes cells to lose apical-basal polarity (shown on the left) and gain a fibroblast-like morphology, high motility and invasive properties (shown on the right). When cells are cultured on gels of extracellular matrix proteins, such as collagen (cross-hatched), the fibroblastoid cells can invade the matrix; this process resembles the invasion and metastasis of carcinoma cells. (A) In recent years, transcription factors (such as Snail and Slug) have been identified that control the expression of E-cadherin by binding directly to E-boxes in the gene promoter. Other factors, such as growth factors and their receptors (for example, hepatocyte growth factor (HGF), receptor tyrosine kinases (RTK) and transforming growth factor-β (TGF-β)), the tyrosine kinase src and cytoplasmic G-proteins (such as rac) can also promote EMT indirectly (for a general review on EMT, see ). (B) β-catenin was found to exert a dual role as an essential cytoplasmic-interaction partner of cadherins, which is essential for cell–cell-adhesion, and as a nuclear partner of the T-cell factor (TCF)/lymphocyte-enhancer factor (Lef) family of transcription factors that regulate genes of the canonical Wnt signalling pathway. The switch of β-catenin from its action in cell adhesion to transcriptional control in the nucleus is controlled by binding to BCL9-2, which is the homologue of a human B-cell oncogene product, and is promoted by tyrosine phosphorylation of β-catenin ().

Candidate Homo sapiens genes, from OCR of the figure and alias matching: LEF1, RAC2, SRC, RAC3, SNAI1, SOAT1, SNAI2, RAC1, RHOG
